MNXR154685: AOPreduction(glutaredoxin,apicoplast)

Reaction: Antioxidant protein(oxidized) (MNXM1092573) + Glutaredoxin (reduced) (MNXM741333) = Antioxidant protein(reduced) (MNXM1092574) + Glutaredoxin (oxidized) (MNXM729075)
Not balanced or not checked.
Compounds:
- Antioxidant protein(oxidized) (MNXM1092573; biggM:aopox)
- Glutaredoxin (reduced) (MNXM741333; biggM:grxrd), C6H9NO2S2*2, charge 0, SMILES [*]C(=O)C(CS)NC(=O)C([*])CS
- Antioxidant protein(reduced) (MNXM1092574; biggM:aoprd)
- Glutaredoxin (oxidized) (MNXM729075; biggM:grxox), C6H7NO2S2*2, charge 0, SMILES [*]C(=O)C1CSSCC([*])C(=O)N1

The same reaction in each source database:
- BiGG AOPRc (AOPreduction(glutaredoxin,apicoplast)): Antioxidant protein(reduced) + Glutaredoxin (oxidized) = Antioxidant protein(oxidized) + Glutaredoxin (reduced)
